MDC1
Type: protein
Organism: Homo sapiens
Identifier: Q14676
Protein name: Mediator of DNA damage checkpoint protein 1

Curated causal relations that act on it:
1. ASF1A (Histone chaperone ASF1A) up-regulates the activity of MDC1 by binding.
  Evidence (PMID 33503415; Homo sapiens, HEK-293T cell): Chk1 activated by ataxia telangiectasia mutated (ATM) kinase on DNA breaks in G1 promotes NHEJ through direct phosphorylation of ASF1A at Ser-166. ASF1A phosphorylated at Ser-166 interacts with the repair protein MDC1 and thus enhances MDC1's interaction with ATM and the stable localization of ATM at DNA breaks.
2. H2AX (Histone H2AX) up-regulates MDC1 by binding.
  Evidence (PMID 16377563; Homo sapiens): Here, we demonstrate that mammalian mdc1/nfbd1 directly binds to phospho-h2ax (gammah2ax) by specifically interacting with the phosphoepitope at the gammah2ax carboxyl terminus.
3. L3MBTL2 (Lethal(3)malignant brain tumor-like protein 2) up-regulates the activity of MDC1 by binding.
  Evidence (PMID 31225475; Homo sapiens): L3MBTL2 links RNF8 and RNF168 in the DNA double strand break response. The protein kinase ATM phosphorylates L3MBTL2, which recruits it to the DNA lesion by promoting the interaction between MDC1 and L3MBTL2. L3MBTL2 is subsequently ubiquitinated by RNF8, which acts as a docking site for RNF168, thereby recruiting the ubiquitin ligase to the damage site. RNF168, in turn, ubiquitinates H2A-type histones to amplify the DNA damage response and recruit downstream DNA repair proteins for proper DSB signaling.
4. ATM (Serine-protein kinase ATM) up-regulates MDC1 by phosphorylation.
  Evidence (PMID 12607003; Homo sapiens): We show that, in response to ionizing radiation, mdc1 is hyperphosphorylated in an atm-dependent manner, and rapidly relocalizes to nuclear foci that also contain the mre11 complex, phosphorylated histone h2ax and 53bp1.
5. CSNK2A1 (Casein kinase II subunit alpha) up-regulates MDC1 by phosphorylation at Thr455 (TTERDSDtDVEEEEL), Thr378 (ESQAGSDtDVEEGKA), Ser299 (SQPPGEDsDTDVDDD), Ser376 (LQESQAGsDTDVEEG), Thr301 (PPGEDSDtDVDDDSR).
  Evidence (PMID 18678890; Homo sapiens): The mdc1-nbs1 interaction occurs through a specific region (residues 200-420) of mdc1, which contains multiple consensus casein kinase 2 (ck2) phosphorylation sites.
  Evidence (PMID 19230643; Homo sapiens): Mdc1 also undergoes phosphorylation by ck2 after dna damage to generate a phospho-motif on mdc1, which binds directly to nbs1.
6. BAZ1B (Tyrosine-protein kinase BAZ1B) down-regulates MDC1 (indirect).
  Evidence (PMID 20965415; Homo sapiens): H2ax tyr142 is constitutively phosphorylated by the kinase wstf, a member of the baz/wal family of chromatin remodelling enzymes, and blocks mdc1 recruitment